Pathway figure: Cancer and diabetes: the interlinking metabolic pathways and repurposing actions of antidiabetic drugs
Paper: Cancer and diabetes: the interlinking metabolic pathways and repurposing actions of antidiabetic drugs. Ahmed Olatunde, et al. Cancer Cell Int. 2021;21:499. PMC8447515, F6
Possible Homo sapiens genes, matched automatically to the figure's text: IGF1, MTOR, STAT3

Caption: Antitumor action of metformin. The drug could inhibit the tumor cell proliferation by various mechanisms; A by ceasing the insulin/insulin-like growth factor 1 (IGF-1) signaling pathway, B by blocking the activity of complex I of the oxidative phosphorylation, C by interrupting the Kreb’s cycle pathway through carboxylation of α-ketoglutarate, thus inhibiting the pathway for lipogenic citrate synthesis, D by enhancing apoptosis via targeting AMPK and mTOR pathways or via targeting STAT-3 pathway either directly or through AMPK. LKB-1 liver kinase B-1, AMP adenosine monophosphate
